Ligand: 10-Nitrolinoleic acid
Organism: Homo sapiens

Receptors in cell-cell communication lists:
- PPARG (Peroxisome proliferator-activated receptor gamma): listed by MetaLinksDB; metabolite binding; score 877